nuclear pore complex protein Nup107
KEGG ortholog K14301
Symbol: NUP107, NUP84

Pathways:
  Nucleocytoplasmic transport (map03013)
  Amyotrophic lateral sclerosis (map05014)

Diseases:
  Ovarian dysgenesis (H00599)
  Nephrotic syndrome (H01657)
  Galloway-Mowat syndrome (H01722)

Functional classification:
  KEGG Orthology (KO) > Brite Hierarchies > Protein families: genetic information processing > Messenger RNA biogenesis
  KEGG Orthology (KO) > Brite Hierarchies > Protein families: genetic information processing > Chromosome and associated proteins
  Messenger RNA biogenesis > Eukaryotic type > mRNA surveillance and transport factors > Transport factors > Nuclear pore complex
  Chromosome and associated proteins > Eukaryotic type > Centrosome formation proteins > Spindle formation proteins

Genes in model organisms:
  Homo sapiens (human): NUP107
  Mus musculus (house mouse): Nup107
  Drosophila melanogaster (fruit fly): Nup107
  Caenorhabditis elegans (nematode): npp-5
  Saccharomyces cerevisiae (budding yeast): NUP84
  Arabidopsis thaliana (thale cress): AT3G14120
  Rattus norvegicus (rat): Nup107
  Danio rerio (zebrafish): nup107
  Schizosaccharomyces pombe (fission yeast): nup107
  Oryza sativa japonica (Japanese rice): 4351012

Cross-references:
  GO: 0005487 0017056
  TC: 1.I.1.1

References:
  Loiodice I et al. The entire Nup107-160 complex, including three new members, is targeted as one entity to kinetochores in mitosis. Mol Biol Cell 15:3333-44 (2004) doi:10.1091/mbc.E03-12-0878
  Radu A et al. Nup107 is a novel nuclear pore complex protein that contains a leucine zipper. J Biol Chem 269:17600-5 (1994) PMID:8021268
